Development of root hair

Organism: Oryza sativa
Source: Plant Reactome R-OSA-9639861; GO: root hair cell development (GO:0080147)

Part of: Root structure development

Root hairs are tubular outgrowths of epidermal cells that extend the absorbing surface of roots into the surrounding soil. They play essential functions in nutrient acquisition and are particularly important for the uptake of nutrients. Root hairs emerge from the outer surface of cells in the root epidermis which contains hairless epidermal cells (Dolan, 2017). The spatial pattern of root hair cells and hairless epidermal cells varies in different vascular plants. In rice, root hair cells (50%) and hairless epidermal cells (50%) alternate along each longitudinal file that makes up the epidermis (Kim and Dolan, 2011). This pattern contrasts with the A. thaliana root hair cell pattern. RSL class I genes, RSL class II genes, and RHL1 are positive regulators of root hair development in rice (Ding et al., 2009; Kim et al., 2016; 2017). Three genes: CSLD1, EXPA17, and XXT1 involved in the synthesis of cell wall polysaccharides and their modification are required for root hair elongation (Kim et al., 2007; ZhiMing et al., 2011; Wang et al., 2014). ABA-mediated auxin accumulation in root tips also promotes root hair elongation (Wang et al., 2017).
PMID: 19752888, 28702040, 23334469, 24834920, 17259288, 23456248, 30545904, 27716929, 24002214, 21309868, 26140668, 23551229, 23420902, 21848982, 28391059

Steps (the source gives no order; links and order are inferred where one step's product is used by another):

Step 1: Transcription of PIN1 genes
WOX3A (NAL2/3), a trancription activator, positively regulates expression of PIN1 genes and negatively regulates expression of PIN2 (Cho et al., 2013; Yoo et al., 2013).
Inputs: PIN1 genes
Outputs: PIN1 mRNAs
Location: nucleoplasm
Activators (+): WOX3A
Where:
  PIN1 genes = any of PIN1a gene (LOC4340580), PIN1b gene (PIN1A), PIN1c gene (LOC4349716), PIN1d gene (LOC4351432)
  PIN1 mRNAs = any of PIN1a mRNA, PIN1b mRNA, PIN1c mRNA, PIN1d mRNA
PMID: 24002214, 23551229
Next: step 2

Step 2: Translation of PIN1 proteins
Inputs: PIN1 mRNAs [nucleoplasm]
Outputs: PIN1 proteins [plasma membrane]
Where:
  PIN1 proteins = any of PIN1a (Os06g0232300), PIN1b (Os02g0743400), PIN1c (Os11g0137000), PIN1d

Step 3: Transcription of PIN2
WOX3A (NAL2/3), a trancription activator, positively regulates expression of PIN1 genes and negatively regulates expression of PIN2 (Cho et al., 2013; Yoo et al., 2013).
Inputs: PIN2 gene (LOC4341736)
Outputs: PIN2 mRNA
Location: nucleoplasm
Negative regulators: WOX3A
PMID: 24002214, 23551229
Next: step 4

Step 4: Translation of PIN2
Inputs: PIN2 mRNA [nucleoplasm]
Outputs: PIN2 [plasma membrane]

Step 5: Transcription of RSL class II genes
RSL class I genes positively regulate root hair development by promoting the expression of RSL class II genes (Kim et al., 2016).
Inputs: RSL class II genes
Outputs: RSL class II mRNAs
Location: nucleoplasm
Activators (+): RSL class I proteins
Where:
  RSL class II genes = any of RSL4 gene (LOC107275668), RSL6 gene (LOC107275987), RSL7 gene (LOC107275894), RSL9 gene (LOC107276154)
  RSL class II mRNAs = any of RSL4 mRNA, RSL6 mRNA, RSL7 mRNA, RSL9 mRNA
  RSL class I proteins = any of RSL1 (Os01g0111500), RSL2 (Os02g0710300), RSL3 (Os06g0496400)
PMID: 27716929

Step 6: Transcription of class III peroxidases
Heterodimers of the RSL Class II genes with OsRHL1 activate the expression of peroxidases to promote root hair development. Greater production of ROS by Class III peroxidases induces the loosening of root cell walls and promotes the formation of root hairs (Moon et al., 2019).
Inputs: Class III peroxidase genes
Outputs: Class III peroxidase mRNAs
Location: nucleoplasm
Activators (+): RHL1:RSL4 | RHL1:RSL6 | RHL1:RSL7 | RHL1:RSL9
Where:
  Class III peroxidase genes = any of class III peroxidase 105 gene (LOC4344049), class III peroxidase 43 gene (LOC4332923), class III peroxidase 95 gene (LOC4342187)
  Class III peroxidase mRNAs = any of class III peroxidase 105 mRNA (Os07T0638600), class III peroxidase 43 mRNA (Os03T0368300), class III peroxidase 95 mRNA (Os07T0104500)
  RHL1:RSL4 = complex of RHL1 (CSLD1), RSL4 (LOC_Os03g10770)
  RHL1:RSL6 = complex of RHL1 (CSLD1), RSL6 (OJ1047_C01.22)
  RHL1:RSL7 = complex of RHL1 (CSLD1), RSL7 (LOC_Os11g41640)
  RHL1:RSL9 = complex of RHL1 (CSLD1), RSL9 (Os12g0589000)
PMID: 30545904

Step 7: Expression of XXT1
XXT1 catalyzes the biosynthesis of xyloglucan (XyG) and XyG synthesis and modification in root epidermal cells is critical for cell wall development in the root hairs. Thus, OsXXT1 is required for maintaining the cell wall structure and tensile strength in root hairs (Wang et al., 2014).
Outputs: XXT1
Location: cell wall
PMID: 24834920

Step 8: Expression of CSLD1
OsCSLD1 gene is required for root hair development, as rice mutants that lack OsCSLD1 function develop abnormal root hairs. OsCSLD1 function is required for root hair elongation but not initiation. OsCSLD1 express in only root hair cells and is the only member of the four rice CSLD genes that shows root-specific expression (Kim et al., 2007).
Outputs: CSLD1
Location: plasma membrane
PMID: 17259288

Step 9: Expression of EXPA17
Mutation of OsEXPA17 and RNAi-mediated repression of OsEXPA17 cause arrest in root hair elongation. OsEXPA17 exclusively express in root hair cells and involved in root hair elongation via cell wall remodelling (ZhiMing et al., 2011).
Outputs: EXPA17
Location: cell wall
PMID: 21309868

Step 10: Expression of FH1
OsFH1 plays a significant role in root hair elongation in rice roots possibly via regulation of actin-dependent transport (Huang et al., 2013).
Outputs: FH1
Location: plasma membrane
PMID: 23334469

Step 11: Expression of SNDP1
OsSNDP1 encodes a phosphatidylinositol transfer protein (PITP) and involves in root hair growth via PITP-mediated phospholipid signaling and metabolism (Huang et al., 2013).
Outputs: SNDP1 (Os10g0122600)
Location: plasma membrane
PMID: 23456248

Step 12: Expression of AUX1
In rice, OsAUX1 was detected in root hair cells but not in nonhair cells. OsAUX1 negatively regulates primary root length but positively regulates root hair development (Yu et al., 2015). In arabidopsis, AUX1 functions as an auxin influx carrier that is thought to transport charged IAA into the cytoplasm but in rice, OsAUX1 functions as an importer or exporter remains to be confirmed.
Outputs: AUX1 (Os01g0856500)
Location: plasma membrane
PMID: 26140668

Step 13: Expression of NOX3
OsNOX3 plays important role in regulating both root hair initiation and elongation in rice, which is similar to maize RTH5 but different from arabidopsis RHD2 (Wang et al., 2018).
Outputs: NOX3 (RBOHE)
Location: plasma membrane

Step 14: Expression of ABIL2
Outputs: PP2C-like (PP2C53)
Location: cytosol
PMID: 28702040

Step 15: Expression of SAPK10
Outputs: SnRK2-like (SAPK10)
Location: cytosol
PMID: 28702040

Participating genes (45): CSLD1, EXPA17, FH1, LOC107275668, LOC107275894, LOC107275987, LOC107276154, LOC4332923, LOC4340580, LOC4341736, LOC4342187, LOC4344049, LOC4349716, LOC4351432, LOC_Os03g10770, LOC_Os11g41640, OJ1047_C01.22, Os01g0111500, Os01g0856500, Os02g0710300, Os02g0743400, Os03T0368300, Os06g0232300, Os06g0496400, Os07T0104500, Os07T0638600, Os10g0122600, Os11g0137000, Os12g0589000, PIN1A, PIN1D, PIN1a, PIN1b, PIN1c, PIN1d, PIN2, PP2C53, RBOHE, RSL4, RSL6, RSL7, RSL9, SAPK10, WOX3, XXT1